Caption: Biosynthesis pathways of shikonin/alkannin derivatives. Dashed arrows indicate the reaction steps for which enzymes have not yet been identified. LeSAT1 and LeAAT1 were identified in this study. LePGT, L. erythrorhizon p-hydroxybenzoic acid geranyltransferase.
Paper: Two BAHD Acyltransferases Catalyze the Last Step in the Shikonin/Alkannin Biosynthetic Pathway. Haruka Oshikiri, et al. Plant Physiol. 2020 Oct;184(2):753-761. PMC7536692, F1
Pathway figure: Biosynthesis pathways of shikonin/alkannin derivatives
